Drug group: Disopyramide
KEGG drug group DG00194

Class
- Cardiovascular agent
- DG01653  Antiarrhythmics
- DG01652  Class I antiarrhythmic agent
- DG01649  Class Ia antiarrhythmic agent
- Metabolizing enzyme substrate
- DG01633  CYP3A/CYP3A4 substrate
- DG02913  CYP3A4 substrate

Members
- D00303  Disopyramide (JP19/USAN/INN)  <JP>
- D00637  Disopyramide phosphate (JAN/USP)  <JP/US>

Comment
- ATC code: C01BA03
